a C29-steroid (cpd39702) in ModelSEED biochemistry

formula C29H52, charge 0; SMILES CCC(CCC(C)C1CCC2C3CCC4CCCCC4(C)C3CCC12C)C(C)C; InChIKey GKBHKNPLNHLYHT-UHFFFAOYSA-N

Synonyms: a C29  steroid

MetaCyc C29-Steroids; ChEBI 188923

Consumed in:
- O2 + a C29-steroid + reduced [NADPH--hemoprotein reductase] <=> H2O + H+ + a (22S)-22-hydroxy C29-steroid + oxidized [NADPH--hemoprotein reductase] (rxn56847)
- O2 + Reduced flavin + a C29-steroid <=> H2O + H+ + Flavin + a (22S)-22-hydroxy C29-steroid (rxn60573)